Very-long-Chain-234-Saturated-acyl-CoAs (cpd28329) in ModelSEED biochemistry

formula C44H75N7O17P3RS, charge -4; SMILES *CCCCCCCCCCCCCCCCCCCCCCC(=O)SCCNC(=O)CCNC(=O)[C@H](O)C(C)(C)COP(=O)([O-])OP(=O)([O-])OC[C@H]1O[C@@H](n2cnc3c(N)ncnc32)[C@H](O)[C@@H]1OP(=O)([O-])[O-]

Synonyms: a very-long-chain 2,3,4-saturated fatty acyl CoA

MetaCyc Very-long-Chain-234-Saturated-acyl-CoAs

Formed in:
- ATP + CoA + Very-long-chain-fatty-acids <=> PPi + AMP + Very-long-Chain-234-Saturated-acyl-CoAs (rxn59865)
Consumed in:
- Malonyl-CoA + Very-long-Chain-234-Saturated-acyl-CoAs <=> CoA + CO2 + Very-Long-Chain-oxoacyl-CoAs (rxn24385, EC 2.3.1.-)
- NADP + Very-long-Chain-234-Saturated-acyl-CoAs <=> NADPH + H+ + Very-Long-Chain-Trans-23-Dehydroacyl-CoA (rxn24409, EC 1.3.1.-)
- ETF-Oxidized + Very-long-Chain-234-Saturated-acyl-CoAs <=> ETF-Reduced + Very-Long-Chain-Trans-23-Dehydroacyl-CoA (rxn41545, EC 1.3.8.9)